Pathway figure: Pathway activation in ACO and COPD identified through KEGGpathway enrichmentanalysis
Paper: Distinct physiological, transcriptomic, and imaging characteristics of asthma-COPD overlap compared to asthma and COPD in smokers. Vrushali D. Fangal, et al. eBioMedicine. 2024 Dec;110(NA). PMC11621799, F4
Candidate Homo sapiens genes, from OCR of the figure and alias matching: TLR4, STAT3, RBX1, VHL, CUL2, EPO, TF, TFRC, MTOR, PDK1, GAPDH, ALDOA, LDHA, COPD, TNF, SPATA2, TRADD, FADD, CYLD, GLUL, FAS, IFNR, USP21, ZBP1, TLR3, LOX, MLKL, BID, NLRP3, H2AX, POR, IL33

Caption: Pathway activation in ACO and COPD identified through KEGGpathway enrichmentanalysis. Pathway maps displaying (a) The HIF-1 signalling pathway enriched in ACO. (b) Necroptosis pathway enriched in COPD. In (a and b), upregulated pathway components are marked in pink, while downregulated components are marked in green. These diagrams depict the molecular mechanisms underlying hypoxic adaptation in ACO and cell death regulation in COPD, providing insights into the distinct and overlapping biological processes that contribute to the pathophysiology of these conditions
